dihydrocurcumin (cpd23828) in ModelSEED biochemistry

formula C21H22O6, charge 0, mass 370.0; SMILES COc1cc(/C=C/C(O)=C/C(=O)CCc2ccc(O)c(OC)c2)ccc1O; InChIKey BWHPKBOLJFNCPW-YJNULWIISA-N

Synonyms: (1E)-1,7-bis(4-hydroxy-3-methoxyphenyl)hept-1-ene-3,5-dione

MetaCyc CPD-13314; ChEBI 67262

Formed in:
- NADPH + H+ + Curcumin => NADP + dihydrocurcumin (rxn26440)
Consumed in:
- NADPH + H+ + dihydrocurcumin => NADP + tetrahydrocurcumin (rxn26441)